5,10-methylenetetrahydropteroyl tetra-L-glutamate (cpd23686) in ModelSEED biochemistry

formula C35H39N10O15, charge -5, mass 844.0; SMILES Nc1nc2c(c(=O)[nH]1)N1CN(c3ccc(C(=O)N[C@@H](CCC(=O)N[C@@H](CCC(=O)N[C@@H](CCC(=O)N[C@@H](CCC(=O)[O-])C(=O)[O-])C(=O)[O-])C(=O)[O-])C(=O)[O-])cc3)C[C@H]1CN2; InChIKey FKRJBFJWSHKJTM-FXTUREPZSA-I

Synonyms: 5,10-methylene-H4PteGlu4

MetaCyc CPD-12997

Formed in:
- ATP + L-Glutamate + 5,10-methylenetetrahydropteroyl tri-L-glutamate <=> ADP + Phosphate + H+ + 5,10-methylenetetrahydropteroyl tetra-L-glutamate (rxn36719, EC 6.3.2.17)
Consumed in:
- ATP + L-Glutamate + 5,10-methylenetetrahydropteroyl tetra-L-glutamate <=> ADP + Phosphate + H+ + 5,10-methylenetetrahydropteroyl penta-L-glutamate (rxn36720, EC 6.3.2.17)